MNXR119392: gentisaldehyde dehydrogenase

Reaction: 2 H(+) (MNXM1) + NADPH (MNXM738702) + 2,5-dihydroxybenzoate (MNXM850) = 2,5-dihydroxybenzaldehyde (MNXM4270) + NADP(+) (MNXM5) + H2O (WATER)
Mass and charge balanced.
Compounds:
- H(+) (MNXM1; mnx:PROTON), H, charge 1, SMILES [H+]
- NADPH (MNXM738702; chebi:57783), C21H26N7O17P3, charge -4, SMILES NC(=O)C1=CN([C@@H]2O[C@H](COP(=O)([O-])OP(=O)([O-])OC[C@H]3O[C@@H](N4C=NC5=C4N=CN=C5N)[C@H](OP(=O)([O-])[O-])[C@@H]3O)[C@@H](O)[C@H]2O)C=CC1
- 2,5-dihydroxybenzoate (MNXM850; chebi:58044), C7H5O4, charge -1, SMILES O=C([O-])C1=C(O)C=CC(O)=C1
- 2,5-dihydroxybenzaldehyde (MNXM4270; chebi:28508), C7H6O3, charge 0, SMILES O=CC1=CC(O)=CC=C1O
- NADP(+) (MNXM5; chebi:58349), C21H25N7O17P3, charge -3, SMILES NC(=O)C1=CC=C[N+]([C@@H]2O[C@H](COP(=O)([O-])OP(=O)([O-])OC[C@H]3O[C@@H](N4C=NC5=C4N=CN=C5N)[C@H](OP(=O)([O-])[O-])[C@@H]3O)[C@@H](O)[C@H]2O)=C1
- H2O (WATER; mnx:WATER), H2O, charge 0, SMILES [H]O[H]
EC numbers: 1.2.1

The same reaction in each source database:
- MetaCyc RXN-15478 (gentisaldehyde dehydrogenase): gentisaldehyde + NADP+ + H2O => gentisate + NADPH + 2 H+
- ModelSEED rxn48478 (gentisaldehyde dehydrogenase): H2O + NADP + Gentisate aldehyde = NADPH + 2 H+ + Gentisate
